Organism: Homo sapiens
Source: miRTarBase
Content: experimentally tested microRNA to target interactions; genes are those of the organism named

Weak evidence from HITS-CLIP, PMID 19536157 (2):
ADI1 HIF1AN

Weak evidence from HITS-CLIP, PMID 23313552 (2):
RNF38, MTMR12

Weak evidence from HITS-CLIP, PMID 23824327 (3):
BMPR1A, CHCT1, FOSL2

Weak evidence from HITS-CLIP, PMID 28735896 (1):
- TEX22 (testis expressed 22)

Weak evidence from PAR-CLIP, PMID 20371350 (3):
GNG12 GNG5 MAN2A2

Weak evidence from PAR-CLIP, PMID 21572407 (1):
SAE1

Weak evidence from PAR-CLIP, PMID 22012620 (4):
SOD2, WIPF2, MLXIP, FKBP5

Weak evidence from PAR-CLIP, PMID 22100165 (3):
- ATAD5 (ATPase family AAA domain containing 5)
- CKS1B (CDC28 protein kinase regulatory subunit 1B)
- POU3F2 (POU class 3 homeobox 2)

Weak evidence from PAR-CLIP, PMID 22291592 (1):
- SPRY1 (sprouty RTK signaling antagonist 1)

Weak evidence from PAR-CLIP, PMID 23446348 (1):
SCUBE3

Weak evidence from PAR-CLIP, PMID 23592263 (8):
- ALDH9A1 (aldehyde dehydrogenase 9 family member A1)
- BTG2 (BTG anti-proliferation factor 2)
- EIF5AL1 (eukaryotic translation initiation factor 5A like 1)
- ETV3 (ETS variant transcription factor 3)
- FOS (Fos proto-oncogene, AP-1 transcription factor subunit)
- H3-3B (H3.3 histone B)
- H3-5 (H3.5 histone)
- NAA50 (N-alpha-acetyltransferase 50, NatE catalytic subunit)

Weak evidence from PAR-CLIP, PMID 26701625 (5):
REXO1, PIAS4, NUCKS1, RHOA, NUMA1

Weak evidence from PAR-CLIP, PMID 27292025 (1):
DMPK

microRNA: hsa-miR-6816-3p
